Relations of Homo sapiens ZNF296 in Comparative Toxicogenomics Database, through Pathway Commons
This database curates links between chemicals and genes. Its gene-to-gene pairs are inferred by rule, often only because both genes are linked to the same chemical, so the cited papers may not show a direct effect.

ZNF296 has its expression controlled by NOG [PMID 27188386].
ZNF296 is affected by (-)-epigallocatechin 3-gallate [PMID 22079256]; 2,3,7,8-tetrachlorodibenzodioxine [PMID 29704546]; Arsenic [PMID 32525701]; CGP 52608 [PMID 28238834]; CH-223191 [PMID 29704546]; Licochalcone B [PMID 33647349]; N(alpha)-methyl-L-tryptophan [PMID 31054353]; PhIP [PMID 20816883]; Resveratrol [PMID 23557933]; Zinc deficiency [PMID 19071009]; acrolein [PMID 32699268]; acrylamide [PMID 32763439]; alpha-pinene [PMID 32699268]; aristolochic acid A [PMID 33212167]; benzo[a]pyrene [PMID 27901495]; butanal [PMID 26079696]; cadmium atom [PMID 24376830]; cyclosporin A [PMID 25562108]; dicrotophos [PMID 28302478]; dorsomorphin [PMID 27188386]; entinostat [PMID 26272509, 27188386]; formaldehyde [PMID 23416264]; methylisothiazolinone [PMID 31629900]; niclosamide [PMID 36318118]; ozone [PMID 32699268].
ZNF296 is affected by pentanal [PMID 26079696]; potassium chromate [PMID 22079256]; silicon dioxide [PMID 25895662]; sodium arsenite [PMID 34032870]; urethane [PMID 28818685]; valproic acid [PMID 29154799]; volatile organic compound [PMID 32699268].
ZNF296 is in a complex with RORA.